Organism: Candida tropicalis (strain ATCC MYA-3404 / T1) (Yeast)

Sub-pathway: 3,4-dihydroxybenzoate from 3-dehydroquinate
Step 1 of 2: Catabolic 3-dehydroquinase, gene DQD1, UniProt C5M799, EC 4.2.1.10
  3-dehydroquinate = 3-dehydroshikimate + H2O [RHEA:21096]
  Function: Is involved in the catabolism of quinate. Allows the utilization of quinate as carbon source via the beta-ketoadipate pathway.
  Evidence for the pathway: by sequence model

Pathway: 3,4-dihydroxybenzoate biosynthesis (aromatic compound metabolism) in Candida tropicalis (strain ATCC MYA-3404 / T1) (Yeast).
